Methylcholanthrene
Cavia porcellus, Comparative Toxicogenomics Database, MeSH D008748

Methylcholanthrene results in increased expression of mRNA:
- CYP1A1, CYP1A2 (PMID 15155550)

Methylcholanthrene results in increased expression of protein:
- CYP1A1, CYP1A2 (PMID 15155550)

Methylcholanthrene results in increased activity of protein:
- AHR (PMID 24136190)

Interactions in context:
- AHR protein promotes the reaction [Methylcholanthrene results in increased expression of CYP1A1 mRNA] (PMID 15155550)
- AHR protein promotes the reaction [Methylcholanthrene results in increased expression of CYP1A2 mRNA] (PMID 15155550)
